Relations of Homo sapiens EZH2 in PhosphoSitePlus, through Pathway Commons

EZH2 has its phosphorylation controlled by AKT1 [PMID 16224021, 26517694, 33593912, 34230470, 34489572, 34943970 and 4 more]; ATM [PMID 24162653]; CDK1 [PMID 15302935, 16565220, 16964243, 18220336, 18452278, 18669648 and 48 more]; CDK2 [PMID 19413330, 20068231, 20860994, 20935635, 21659531, 23186163 and 14 more]; GSK3B [PMID 18669648, 19276368, 19664994, 19690332, 19691289, 20860994 and 11 more]; JAK2 [PMID 24469040]; JAK3 [PMID 27297789, 32631994]; MAPK14 [PMID 18669648, 19276368, 19664994, 19691289, 20860994, 20887952 and 10 more]; MELK [PMID 31434700]; PRKAA1 [PMID 29351847, 34489572, 34775498, 35905723]; PRKCI [PMID 15302935, 16565220, 16964243, 18220336, 18452278, 18669648 and 48 more].
EZH2 has its state changed by AKT1 [PMID 16224021, 23255093, 26517694, 33593912, 34230470, 34489572 and 5 more].